Drug: Camylofin (INN)
KEGG drug D07076
Also called: Anafortan (TN)

Properties
* Formula: C19H32N2O2
* Exact mass: 320.2464
* Mol weight: 320.47

Efficacy
* Antispasmodic, Muscarinic acetylcholine receptor antagonist

Interactions
* Drug interaction

Class
* Neuropsychiatric agent
* DG01491  Muscarinic cholinergic receptor antagonist

Classification
* Anatomical Therapeutic Chemical (ATC) classification > A ALIMENTARY TRACT AND METABOLISM > A03 DRUGS FOR FUNCTIONAL GASTROINTESTINAL DISORDERS > A03A DRUGS FOR FUNCTIONAL GASTROINTESTINAL DISORDERS > A03AA Synthetic anticholinergics, esters with tertiary amino group > A03AA03 Camylofin
* Drug groups > Neuropsychiatric agent > DG01491  Muscarinic cholinergic receptor antagonist

Comment
* ATC code: A03AA03

Cross-references
* CAS: 54-30-8
* PubChem: 51091418
* LigandBox: D07076
* NIKKAJI: J38.359G
